MNXR193435: reaction in the MetaNetX namespace

Reaction: (3R)-3-hydroxy-L-tryptophan + H(+) + O2 + H2O = CO2 + (2R)-2-hydroxy-2-(indol-3-yl)acetaldehyde + NH4(+) + H2O2
Mass and charge balanced.
Compounds:
- (3R)-3-hydroxy-L-tryptophan (MNXM1132486; metacycM:CPD-23661), C11H12N2O3, charge 0, SMILES [NH3+][C@H](C(=O)[O-])[C@H](O)C1=CNC2=C1C=CC=C2
- H(+) (MNXM1; mnx:PROTON), H, charge 1, SMILES [H+]
- O2 (MNXM735438; chebi:15379), O2, charge 0, SMILES O=O
- H2O (WATER; mnx:WATER), H2O, charge 0, SMILES [H]O[H]
- CO2 (MNXM13; chebi:16526), CO2, charge 0, SMILES O=C=O
- (2R)-2-hydroxy-2-(indol-3-yl)acetaldehyde (MNXM2936; metacycM:3-INDOLYLGLYCOLALDEHYDE), C10H9NO2, charge 0, SMILES O=C[C@H](O)C1=CNC2=C1C=CC=C2
- NH4(+) (MNXM729302; chebi:28938), H4N, charge 1, SMILES [H][N+]([H])([H])[H]
- H2O2 (MNXM732620; chebi:16240), H2O2, charge 0, SMILES [H]OO[H]

The same reaction in each source database:
- MetaCyc RXN-21813: (3R)-3-hydroxy-L-tryptophan + dioxygen + H2O + H+ => (2R)-2-hydroxy-2-(indol-3-yl)acetaldehyde + ammonium + CO2 + hydrogen peroxide
